Proline Metabolism in Homo sapiens
Subsystem of Bordbar2011_TissueSpecific-Hepatocyte_MetabolicNetwork (BioModels MODEL1111070001), a genome-scale metabolic model of Homo sapiens. It holds 1 reaction and 2 genes.

- 1-Pyrroline-5-carboxylate + 2 H+ + Nicotinamide adenine dinucleotide - reduced -> Nicotinamide adenine dinucleotide + L-Proline in the cytoplasm. pyrroline-5-carboxylate reductase (EC 1.5.1.2, 1.5.99.8), encoded by NM_023078.1 or NM_013328.2.

Genes: NM_023078.1, NM_013328.2